A KEGG ortholog group

Functional classification
- KEGG Orthology (KO) > Brite Hierarchies > Protein families: genetic information processing > Messenger RNA biogenesis
- Messenger RNA biogenesis > Eukaryotic type > mRNA surveillance and transport factors > Factors involved in mRNA localization > Other mRNA localization factors

The ortholog described above: maternal protein exuperantia
KEGG ortholog K18745
Symbol: EXU

Genes in model organisms
- Drosophila melanogaster (fruit fly): exu

References
- Wilhelm JE et al. Isolation of a ribonucleoprotein complex involved in mRNA localization in Drosophila oocytes. J Cell Biol 148:427-40 (2000) PMID:10662770
